A KEGG ortholog group

## Reactions catalysed
  Phosphatidylcholine + L-Serine <=> Phosphatidylserine + Choline (R07377)

## Pathways
  Glycerophospholipid metabolism (map00564)
  Metabolic pathways (map01100)

## Diseases
  Lenz-Majewski syndrome (H01832)

This ortholog is phosphatidylserine synthase 1.
KEGG ortholog K08729
Symbol: PTDSS1
EC: 2.7.8.-

## Genes in model organisms
  Homo sapiens (human): PTDSS1
  Mus musculus (house mouse): Ptdss1
  Drosophila melanogaster (fruit fly): Pss
  Caenorhabditis elegans (nematode): pssy-2, pssy-1
  Rattus norvegicus (rat): Ptdss1
  Danio rerio (zebrafish): ptdss1a, ptdss1b

## References
  Stone SJ et al. Cloning and expression of mouse liver phosphatidylserine synthase-1 cDNA. Overexpression in rat hepatoma cells inhibits the CDP-ethanolamine pathway for  phosphatidylethanolamine biosynthesis. J Biol Chem 273:7293-302 (1998) PMID:9516423
